Organism: Homo sapiens

## Subunits
Anaphase-promoting complex subunit 1 (ANAPC1, UniProt Q9H1A4). Component of the anaphase promoting complex/cyclosome (APC/C), a cell cycle-regulated E3 ubiquitin ligase that controls progression through mitosis and the G1 phase of the cell cycle. The APC/C complex acts by mediating ubiquitination and subsequent degradation of target proteins: it mainly mediates the formation of 'Lys-11'-linked polyubiquitin chains and, to a lower extent, the formation of 'Lys-48'- and 'Lys-63'-linked polyubiquitin chains.
Anaphase-promoting complex subunit 10 (ANAPC10, UniProt Q9UM13). Component of the anaphase promoting complex/cyclosome (APC/C), a cell cycle-regulated E3 ubiquitin ligase that controls progression through mitosis and the G1 phase of the cell cycle. The APC/C complex acts by mediating ubiquitination and subsequent degradation of target proteins: it mainly mediates the formation of 'Lys-11'-linked polyubiquitin chains and, to a lower extent, the formation of 'Lys-48'- and 'Lys-63'-linked polyubiquitin chains.
Anaphase-promoting complex subunit 2 (ANAPC2, UniProt Q9UJX6). Together with the RING-H2 protein ANAPC11, constitutes the catalytic component of the anaphase promoting complex/cyclosome (APC/C), a cell cycle-regulated E3 ubiquitin ligase that controls progression through mitosis and the G1 phase of the cell cycle. The APC/C complex acts by mediating ubiquitination and subsequent degradation of target proteins: it mainly mediates the formation of 'Lys-11'-linked polyubiquitin chains and, to a lower extent, the formation of 'Lys-48'- and 'Lys-63'-linked polyubiquitin chains. The CDC20-APC/C complex positively regulates the formation of synaptic vesicle clustering at active zone to the presynaptic membrane in postmitotic neurons. CDC20-APC/C-induced degradation of NEUROD2 drives presynaptic differentiation.
Anaphase-promoting complex subunit 4 (ANAPC4, UniProt Q9UJX5). Component of the anaphase promoting complex/cyclosome (APC/C), a cell cycle-regulated E3 ubiquitin ligase that controls progression through mitosis and the G1 phase of the cell cycle. The APC/C complex acts by mediating ubiquitination and subsequent degradation of target proteins: it mainly mediates the formation of 'Lys-11'-linked polyubiquitin chains and, to a lower extent, the formation of 'Lys-48'- and 'Lys-63'-linked polyubiquitin chains.
Anaphase-promoting complex subunit 5 (ANAPC5, UniProt Q9UJX4). Component of the anaphase promoting complex/cyclosome (APC/C), a cell cycle-regulated E3 ubiquitin ligase that controls progression through mitosis and the G1 phase of the cell cycle. The APC/C complex acts by mediating ubiquitination and subsequent degradation of target proteins: it mainly mediates the formation of 'Lys-11'-linked polyubiquitin chains and, to a lower extent, the formation of 'Lys-48'- and 'Lys-63'-linked polyubiquitin chains.
Anaphase-promoting complex subunit 7 (ANAPC7, UniProt Q9UJX3). Component of the anaphase promoting complex/cyclosome (APC/C), a cell cycle-regulated E3 ubiquitin ligase that controls progression through mitosis and the G1 phase of the cell cycle. The APC/C complex acts by mediating ubiquitination and subsequent degradation of target proteins: it mainly mediates the formation of 'Lys-11'-linked polyubiquitin chains and, to a lower extent, the formation of 'Lys-48'- and 'Lys-63'-linked polyubiquitin chains.
Cell division cycle protein 16 homolog (CDC16, UniProt Q13042). Component of the anaphase promoting complex/cyclosome (APC/C), a cell cycle-regulated E3 ubiquitin ligase that controls progression through mitosis and the G1 phase of the cell cycle. The APC/C complex acts by mediating ubiquitination and subsequent degradation of target proteins: it mainly mediates the formation of 'Lys-11'-linked polyubiquitin chains and, to a lower extent, the formation of 'Lys-48'- and 'Lys-63'-linked polyubiquitin chains.
Cell division cycle protein 23 homolog (CDC23, UniProt Q9UJX2). Component of the anaphase promoting complex/cyclosome (APC/C), a cell cycle-regulated E3 ubiquitin ligase that controls progression through mitosis and the G1 phase of the cell cycle. The APC/C complex acts by mediating ubiquitination and subsequent degradation of target proteins: it mainly mediates the formation of 'Lys-11'-linked polyubiquitin chains and, to a lower extent, the formation of 'Lys-48'- and 'Lys-63'-linked polyubiquitin chains.
Cell division cycle protein 27 homolog (CDC27, UniProt P30260). Component of the anaphase promoting complex/cyclosome (APC/C), a cell cycle-regulated E3 ubiquitin ligase that controls progression through mitosis and the G1 phase of the cell cycle. The APC/C complex acts by mediating ubiquitination and subsequent degradation of target proteins: it mainly mediates the formation of 'Lys-11'-linked polyubiquitin chains and, to a lower extent, the formation of 'Lys-48'- and 'Lys-63'-linked polyubiquitin chains.

Enzyme or complex: Anaphase-promoting complex 2